ICA1 (islet cell autoantigen 1, 69kDa)
Signalling relations curated in SPIKE. Organism: Homo sapiens.

- Interacts with: PICK1 (IP) [PMID 16713569]; FBLN2 (IP) [PMID 16713569]; CNTF (Y2H) [PMID 17145710, 17353931]; STK16 (Y2H) [PMID 17145710, 17353931]; MKKS (Y2H) [PMID 17145710, 17353931]; KRT33B (Y2H) [PMID 17145710, 17353931]